SynGO synapse annotation of Syn3
Organism: Rattus norvegicus
Type: Gene Ontology causal activity model
Rationale: Figure 5: Syn 3 is enriched in the synaptic vesicle fraction 24/10/2017 Pim - Authors note; "Proteins with an iTRAQ ratio of more than 2.5 are considered to be significantly enriched in the docked synaptic vesicle fraction." The ratio for this protein is 2. - Based on the known lipid binding domain of the protein, the "extrinsic component of ... membrane" term was chosen.. Experimental description: Result section, First sentence: To isolate docking complexes from RAT brain, we first prepared synaptosomes and subjected them to limited proteolysis to dissociate pre- and postsynaptic membranes

Annotated activities:
1. activity of Syn3 [cell fractionation, mass spectrometry: PMID 23622064]
   occurs in: extrinsic component of synaptic vesicle membrane (part of cerebral hemisphere) [PMID 23622064]

Gene products: Syn3